EZR: innate immunity interactions
Curated in InnateDB. Organism: Homo sapiens.

- ICAM1 physically associates with EZR (physical association). anti bait coimmunoprecipitation, lymphocyte, bone marrow, PMID 16546130
- RECQL physically associates with EZR promoter (physical association). chromatin immunoprecipitation assay, epithelial cell, breast adenocarcinoma cell line, PMID 24932474